Peripheral taste sensing in Drosophila larvae—contribution to sugar and bitter taste of GRNs at different anatomical levels
Taste sensing and sugar detection mechanisms in Drosophila larval primary taste center. G Larisa Maier, et al. eLife. 2021;10:e67844. PMC8709573, F5

(A) Schematic representation of the larval head and the chemosensory system. Bitter tastants detected at the level of external sense neurons are quinine in C3 neuron () and denatonium in C7 and C1 (; ) but not caffeine, the latter being sensed through DP1 pharyngeal neuron (; ). Similarly, sugar taste seems to be also segregated at different levels of detection—brain Gr43a receptor neurons detect hemolymph sugar (), Gr43a expression in the pharyngeal organs (DP4 neuron) is central in sensing ingested sugar, while neurons like C2 and C5 contribute to sucrose preference at external level especially when food ingestion is less accessible ( and ). As the first gate for food evaluation, it is important to note the capacity of TOG neurons for integration of opposed valence taste wither within the same neuron as in C7 (), or by co-activation of a sugar sensing with a bitter sensing neuron as suggested for C2 and C1 (). (B) Schematic representation of the proposed model in larval sugar sensing. Upper panel: When unable to ingest as readily, larvae utilize C2 and/or other TOG neurons to guide sugar preference via a C2/TOG pathway. Gr43a is the main internal nutrient sensor, expressed in the pharyngeal taste neurons, proventriculus (gut), and brain. While the lack of ingestion prevents pharyngeal-expressing Gr43a neurons from contributing to immediate sugar preference, internal metabolic state signals may alter behavioral output. Lower panel: upon ingestion, internal sensing mechanisms take over sugar-associated preference most specifically for fructose, with a diminished role of external neurons (C2/TOG).

Candidate Homo sapiens genes, from OCR of the figure and alias matching: TFDP3, PTGDR, TFDP1, REEP5, POC1A, CKAP5, C2, PDSS1
